scube3 (ZFIN:ZDB-GENE-060717-1)
Organism: Danio rerio
Type: Gene Ontology causal activity model

Annotated activities:
- scube3 acts causally upstream of or within skeletal muscle fiber development [mutant phenotype: PMID 24849601]
- scube3 acts causally upstream of or within smoothened signaling pathway [genetic interaction: PMID 22609552]
- scube3 acts causally upstream of or within muscle cell development [genetic interaction: PMID 22609552]